spermine and spermidine degradation II (MetaCyc pathway; reactions matched in BKMS-react)

1. spermidine + O2 + H2O = propane-1,3-diamine + 4-aminobutanal + H2O2
   enzyme: putrescine oxidase (EC 1.4.3.10); polyamine oxidase (propane-1,3-diamine-forming) (EC 1.5.3.14); spermidine dehydrogenase (EC 1.5.99.6)
   note: natural substrates
   ids: KEGG R01914; MetaCyc RXN-10747; SABIO-RK 1968; BRENDA BR49074
2. spermine + O2 + H2O = propane-1,3-diamine + N-(3-aminopropyl)-4-aminobutanal + H2O2
   enzyme: polyamine oxidase (propane-1,3-diamine-forming) (EC 1.5.3.14)
   note: natural substrates
   ids: MetaCyc RXN-6421; SABIO-RK 11332; BRENDA BS425036
3. 4-aminobutanal = 1-pyrroline + H2O
   enzyme: no enzyme assigned; putrescine-2-oxoglutarate transaminase (EC 2.6.1.82) [Escherichia coli K-12 patA]
   note: natural substrates
   ids: MetaCyc RXN-6423; BRENDA BR48747
4. N-(3-aminopropyl)-4-aminobutanal = 1-(3-aminopropyl)-pyrrolinium + H2O
   enzyme: no enzyme assigned
   note: natural substrates
   ids: MetaCyc RXN-6424
5. 1-(3-aminopropyl)-pyrrolinium = H+ + 1,5-diazabicyclononane
   enzyme: no enzyme assigned
   note: natural substrates
   ids: MetaCyc RXN-6425
Gene names in square brackets are Swiss-Prot proteins with that EC number.